MNXR204548: reaction in the MetaNetX namespace

Reaction: NADH (MNXM10) + (2E)-octadecenoyl-CoA (MNXM1104783) + H(+) (MNXM1) + O2 (MNXM735438) = linoelaidyl coenzyme A (MNXM1560664) + NAD(+) (MNXM8) + 2 H2O (WATER)
Mass and charge balanced.
Compounds:
- NADH (MNXM10; chebi:57945), C21H27N7O14P2, charge -2, SMILES NC(=O)C1=CN([C@@H]2O[C@H](COP(=O)([O-])OP(=O)([O-])OC[C@H]3O[C@@H](N4C=NC5=C4N=CN=C5N)[C@H](O)[C@@H]3O)[C@@H](O)[C@H]2O)C=CC1
- (2E)-octadecenoyl-CoA (MNXM1104783; chebi:71412), C39H64N7O17P3S, charge -4, SMILES CCCCCCCCCCCCCCC/C=C/C(=O)SCCNC(=O)CCNC(=O)[C@H](O)C(C)(C)COP(=O)([O-])OP(=O)([O-])OC[C@H]1O[C@@H](N2C=NC3=C2N=CN=C3N)[C@H](O)[C@@H]1OP(=O)([O-])[O-]
- H(+) (MNXM1; mnx:PROTON), H, charge 1, SMILES [H+]
- O2 (MNXM735438; chebi:15379), O2, charge 0, SMILES O=O
- linoelaidyl coenzyme A (MNXM1560664; vmhM:lneldccoa), C39H62N7O17P3S, charge -4, SMILES CCCCCC=CCC=CCCCCCCCC(=O)SCCN=C([O-])CCN=C([O-])C(O)C(C)(C)COP(=O)(O)OP(=O)(O)OCC1OC(N2C=NC3=C(N)N=CN=C32)C(O)C1OP(=O)([O-])[O-]
- NAD(+) (MNXM8; chebi:57540), C21H26N7O14P2, charge -1, SMILES NC(=O)C1=CC=C[N+]([C@@H]2O[C@H](COP(=O)([O-])OP(=O)([O-])OC[C@H]3O[C@@H](N4C=NC5=C4N=CN=C5N)[C@H](O)[C@@H]3O)[C@@H](O)[C@H]2O)=C1
- H2O (WATER; mnx:WATER), H2O, charge 0, SMILES [H]O[H]

The same reaction in each source database:
- VMH DESAT18_8: O2 + h + Nicotinamide adenine dinucleotide - reduced + trans-Octadec-2-enoyl-CoA => 2 Water + Nicotinamide adenine dinucleotide + linoelaidyl coenzyme A
